EGO4 (SGD:S000007525)
GO-CAM causal activity model. Organism: Saccharomyces cerevisiae S288C.

Annotated activities:
- EGO4 has no recorded biological process [no data found: GO_REF:0000015]
- EGO4 has no recorded molecular function [no data found: GO_REF:0000015]
Other statements:
- EGO4 (located in cytoplasm) [high throughput direct assay: PMID 14562095]
- EGO4 (located in cytosol) [direct assay: PMID 26206314]